Proposed in vivo innate and adaptive immune responses to AAV vectors
Innate Immune Responses to AAV Vectors. Geoffrey L. Rogers, et al. Front Microbiol. 2011;2:194. PMC3175613, F3

Model of proposed in vivo innate and adaptive immune responses to AAV vectors. (A) Within 2 h after vector injection, AAV is phagocytosed by an APC; it is unclear whether initial contact is through a cDC, pDC, KC, MΦ, or other cell type. Phagocytosis may be aided by opsonization through iC3b and complement receptor 1/2 (CR1/2). Once in the endosome, the virus’s genome is detected by TLR9, which subsequently activates the classical NF-κB pathway and interferon response genes (ISGs). TLR9i can inhibit both these responses, while Bay11 can block the NF-κB pathway. (B) Initiation of these pathways causes the APC to mature, up-regulating costimulatory molecules and producing pro-inflammatory cytokines like TNF-α, IL-6, CCL5, MCP-1, and type I IFNs. Steroids can inhibit the inflammatory activity of these cytokines. Mature APCs also present capsid fragments on MHC class I and II, unless protease inhibitors are utilized to hinder degradation of the capsid. (C) Concurrently, AAV productively transduces target cells. (D) Within 9 h, the alternative NF-κB pathway is triggered in these cells, enhancing expression of the transgene product. Bay11 can also blockade this NF-κB pathway. (E) Over the course of several days, the inflammatory signals from internalized AAV particles and the local environment induce maturation of APCs. Activation of the alternative NF-κB pathway in these APCs may enhance transgene expression and cross-presentation, augmenting their ability to prime an adaptive response (involving B cells, CD4+ T cells, and CD8+ T cells) to both the AAV capsid and the transgene product. (F) B cells subsequently produce antibodies against the capsid, inhibiting further transduction, and against the transgene product, inhibiting its efficacy. (G) Capsid or transgene specific CD8+ T cells recognize peptide fragments of either protein in class I MHC on transduced cells. Recognition prompts the CTLs to attack and kill the target cell. Death of a significant number of transduced cells can lead to a reduction or complete elimination of transgene expression. Capsid-specific CTL killing can be reduced by inhibiting capsid degradation in target cells with proteasome inhibitors.

Candidate Homo sapiens genes, from OCR of the figure and alias matching: CR1, CCL5, TLR9, CD4
